Relations of Homo sapiens HLA-DMB in Comparative Toxicogenomics Database, through Pathway Commons
This database curates links between chemicals and genes. Its gene-to-gene pairs are inferred by rule, often only because both genes are linked to the same chemical, so the cited papers may not show a direct effect.

HLA-DMB has its expression controlled by NOG [PMID 27188386].
HLA-DMB is affected by Arsenic [PMID 25304211]; N(alpha)-methyl-L-tryptophan [PMID 31054353]; N-nitrosodiethylamine [PMID 21527772]; Tungsten carbide [PMID 20105288]; acrylamide [PMID 32763439]; albendazole [PMID 25811541]; belinostat [PMID 26272509, 27188386]; benzene [PMID 16188091, 20036648]; benzo[a]pyrene [PMID 27901495]; bis(2-ethylhexyl) phthalate [PMID 31163220]; boron molecular entity [PMID 30684454]; bortezomib [PMID 20977926]; calcitriol [PMID 26485663]; cisplatin [PMID 21791302, 27392435]; cobalt atom [PMID 20105288]; cobalt dichloride [PMID 20105288]; dexamethasone [PMID 16144940]; dorsomorphin [PMID 27188386]; entinostat [PMID 27188386]; ethosuximide [PMID 25811541]; ethyl methanesulfonate [PMID 23649840]; ethylparaben [PMID 37690743]; famotidine [PMID 25811541]; formaldehyde [PMID 28937961]; lead(0) [PMID 19921347].
HLA-DMB is affected by levobunolol [PMID 25811541]; mercury dibromide [PMID 26272509, 27188386]; methyl methanesulfonate [PMID 23649840]; naphthoquinone [PMID 23811387]; naproxen [PMID 25811541]; nickel atom [PMID 25583101]; panobinostat [PMID 21791302]; paracetamol [PMID 26690555]; phenylmercury acetate [PMID 26272509, 27188386]; piperacillin [PMID 25811541]; piroxicam [PMID 25811541]; protein kinase inhibitor [PMID 28003376]; silicon dioxide [PMID 25895662]; tamibarotene [PMID 17229644]; temozolomide [PMID 31758290]; topiramate [PMID 25811541]; valdecoxib [PMID 25811541]; valproic acid [PMID 21318169, 28001369, 29154799]; vancomycin [PMID 25811541]; zoledronic acid [PMID 24714768].